Curated chemical-gene interactions, Comparative Toxicogenomics Database
Organism: Caenorhabditis elegans

Effects on cell and tissue processes:
- the compound results in decreased cellular response to triterpenoid, in Tissues (PMID 34902447)
- [the compound results in decreased cellular response to triterpenoid] which results in decreased susceptibility to Ursolic Acid, in Tissues (PMID 34902447)
- the compound inhibits the reaction [Ursolic Acid results in increased positive regulation of proteasomal protein catabolic process], in Tissues (PMID 34902447)

Compound: benzyloxycarbonylleucyl-leucyl-leucine aldehyde (MeSH C072553)
